Pathway: Neurotrophin signaling pathway
KEGG reference pathway map04722
Class: Organismal Systems > Nervous system

Neurotrophins are a family of trophic factors involved in differentiation and survival of neural cells. The neurotrophin family consists of nerve growth factor (NGF), brain derived neurotrophic factor (BDNF), neurotrophin 3 (NT-3), and neurotrophin 4 (NT-4). Neurotrophins exert their functions through engagement of Trk tyrosine kinase receptors or p75 neurotrophin receptor (p75NTR). Neurotrophin/Trk signaling is regulated by connecting a variety of intracellular signaling cascades, which include MAPK pathway, PI-3 kinase pathway, and PLC pathway, transmitting positive signals like enhanced survival and growth. On the other hand, p75NTR transmits both positive and nagative signals. These signals play an important role for neural development and additional higher-order activities such as learning and memory.

## Interactions and regulation
NGFB activates NTRK1 and NGFR by binding.
NTRK1 activates KIDINS220, SH2B, SH2B1_3, SHC1 group (SHC1, SHC2, SHC3, SHC4) and IRS1 by phosphorylation.
NTRK1 activates FRS2 and PLCG1/PLCG2.
NTRK1 binds GRB2, ABL1 and MATK.
FRS2 binds CRK.
CRK binds RAPGEF1.
RAPGEF1 activates RAP1A/RAP1B.
RAP1A/RAP1B activates BRAF.
BRAF activates MAP2K1/MAP2K2.
MAP2K1/MAP2K2 activates ERK by phosphorylation.
ERK activates RPS6KA and RPS6KA5 by phosphorylation.
ERK inhibits HRAS/KRAS/NRAS by phosphorylation.
HRAS/KRAS/NRAS activates RAF1/BRAF and PIK3R1_2_3/PIK3CA_B_D.
HRAS/KRAS/NRAS indirectly activates MAP3K3.
HRAS/KRAS/NRAS indirectly activates P38 by phosphorylation.
MAP3K3 activates MAP2K5 by phosphorylation.
MAP2K5 activates MAPK7 by phosphorylation.
MAPK7 activates RPS6KA by phosphorylation.
RPS6KA activates ATF4 by phosphorylation.
RPS6KA inhibits HRAS/KRAS/NRAS by phosphorylation.
ATF4 induces expression of BCL2.
RAF1/BRAF activates MAP2K1/MAP2K2 by phosphorylation.
P38 activates MAPKAPK2 by phosphorylation.
MAPKAPK2 activates ATF4.
PIK3R1_2_3/PIK3CA_B_D activates AKT and PDPK1 via Phosphatidylinositol-3,4,5-trisphosphate.
PDPK1 activates AKT.
AKT indirectly phosphorylates NFKBIB/NFKBIA/NFKBIE.
AKT inhibits FOXO3, BAD and GSK3B by phosphorylation.
FOXO3 induces expression of TNFSF6.
NFKBIB/NFKBIA/NFKBIE dissociates from NFKB1/RELA.
RPS6KA5 activates ATF4 by phosphorylation.
KIDINS220 binds CRK.
SH2B1_3 binds GRB2.
GRB2 binds SOS and PTPN11.
PTPN11 binds PIK3R1_2_3/PIK3CA_B_D.
SOS activates HRAS/KRAS/NRAS.
SH2B binds GRB2.
IRS1 activates PIK3R1_2_3/PIK3CA_B_D.
SHC1 group binds GAB1 and GRB2.
GAB1 binds PIK3R1_2_3/PIK3CA_B_D.
PLCG1/PLCG2 activates PRKCD via Diacylglycerol.
PLCG1/PLCG2 activates CALM via Calcium cation.
CALM activates CAMK2/CAMK4.
CAMK2/CAMK4 indirectly activates ATF4.
PRKCD activates MAP2K1/MAP2K2.
NGFR binds ARHGDI, PRDM4, MAGED1, TRAF6, ZNF274, RIPK2, IRAK1 group (IRAK1, IRAK2, IRAK3, IRAK4) and SORT1.
NGFR inhibits RHOA.
NGFR activates CDC42, RAC1 and BEX3.
NGFR inhibits PIK3R1_2_3/PIK3CA_B_D via N-Acylsphingosine.
ARHGDI activates RHOA.
TRAF6 ubiquitinates ZNF274.
TRAF6 activates JNK.
JNK activates JUN and TP53.
TP53 activates BAX.
BEX3 binds YWHAE.
RAC1 activates MAP3K1 and MAP3K5.
MAP3K5 activates MAP2K7.
MAP2K7 activates JNK.
MAP3K1 activates MAP2K7.
CDC42 activates MAP3K1 and MAP3K5.
BDNF activates NTRK2 and NGFR by binding.
NTRK2 activates SH2B, SH2B1_3, SHC1 group and IRS1 by phosphorylation.
NTRK2 binds GRB2, ABL1 and MATK.
NTRK2 activates PLCG1/PLCG2.
NTF4 activates NTRK2 and NGFR by binding.
NTF3 activates NTRK1, NTRK2, NTRK3 and NGFR by binding.
NTRK3 activates SH2B, SH2B1_3, SHC1 group and IRS1 by phosphorylation.
NTRK3 binds GRB2, ABL1 and MATK.
NTRK3 activates PLCG1/PLCG2.
TP73 inhibits TP53.
The complex of IRAK1 group + TRAF6 indirectly activates IKBKB.
IKBKB phosphorylates NFKBIB/NFKBIA/NFKBIE.

## Orthologs on the map
phosphatidylinositol-4,5-bisphosphate 3-kinase catalytic subunit alpha/beta/delta (PIK3CA_B_D, K00922) [EC 2.7.1.153]: human PIK3CA, PIK3CB, PIK3CD, PIK3CG
phosphatidylinositol phospholipase C, gamma-1 (PLCG1, K01116) [EC 3.1.4.11]: human PLCG1
Bcl-2-antagonist of cell death (BAD, K02158): human BAD
apoptosis regulator BAX (BAX, K02159): human BAX
apoptosis regulator Bcl-2 (BCL2, K02161): human BCL2
calmodulin (CALM, K02183): human CALML6, CALML5, CALM1, CALM2, CALM3, CALML3, CALML4; budding yeast CMD1
nuclear factor NF-kappa-B p105 subunit (NFKB1, K02580): human NFKB1
NF-kappa-B inhibitor beta (NFKBIB, K02581): human NFKBIB
nerve growth factor, beta (NGFB, K02582): human NGF
tumor necrosis factor receptor superfamily member 16 (NGFR, TNFRSF16, K02583): human NGFR
phosphoinositide-3-kinase regulatory subunit alpha/beta/delta (PIK3R1_2_3, K02649): human P3R3URF-PIK3R3, PIK3R5, PIK3R1, PIK3R2, PIK3R3
GTPase HRas (HRAS, K02833): human HRAS
glycogen synthase kinase 3 beta (GSK3B, K03083) [EC 2.7.11.26]: human GSK3B
son of sevenless (SOS, K03099): human SOS1, SOS2; budding yeast CDC25
TNF receptor-associated factor 6 (TRAF6, K03175) [EC 2.3.2.27]: human TRAF6
neurotrophic tyrosine kinase receptor type 1 (NTRK1, TRKA, K03176) [EC 2.7.10.1]: human NTRK1
Ras-related protein Rap-1A (RAP1A, K04353): human RAP1A
brain-derived neurotrophic factor (BDNF, K04355): human BDNF
neurotrophin 3 (NTF3, K04356): human NTF3
neurotrophic tyrosine kinase receptor type 2 (NTRK2, TRKB, K04360) [EC 2.7.10.1]: human NTRK2
growth factor receptor-bound protein 2 (GRB2, K04364): human GRB2
B-Raf proto-oncogene serine/threonine-protein kinase (BRAF, K04365) [EC 2.7.11.1]: human BRAF
RAF proto-oncogene serine/threonine-protein kinase (RAF1, K04366) [EC 2.7.11.1]: human RAF1
mitogen-activated protein kinase kinase 1 (MAP2K1, MEK1, K04368) [EC 2.7.12.2]: human MAP2K1
mitogen-activated protein kinase kinase 2 (MAP2K2, MEK2, K04369) [EC 2.7.12.2]: human MAP2K2
mitogen-activated protein kinase 1/3 (ERK, MAPK1_3, K04371) [EC 2.7.11.24]: human MAPK1, MAPK3; budding yeast FUS3, KSS1
ribosomal protein S6 kinase alpha-1/2/3/6 (RPS6KA, K04373) [EC 2.7.11.1]: human RPS6KA6, RPS6KA1, RPS6KA2, RPS6KA3
cyclic AMP-dependent transcription factor ATF-4 (ATF4, CREB2, K04374): human ATF4
tumor necrosis factor ligand superfamily member 6 (TNFSF6, FASL, K04389): human FASLG
Ras-related C3 botulinum toxin substrate 1 (RAC1, K04392): human RAC1
cell division control protein 42 (CDC42, K04393): human CDC42; budding yeast CDC42
mitogen-activated protein kinase kinase kinase 1 (MAP3K1, MEKK1, K04416) [EC 2.7.11.25]: human MAP3K1
mitogen-activated protein kinase kinase kinase 3 (MAP3K3, MEKK3, K04421) [EC 2.7.11.25]: human MAP3K3
mitogen-activated protein kinase kinase kinase 5 (MAP3K5, ASK1, K04426) [EC 2.7.11.25]: human MAP3K5
mitogen-activated protein kinase kinase 7 (MAP2K7, MKK7, K04431) [EC 2.7.12.2]: human MAP2K7
C-crk adapter molecule crk (CRK, CRKII, K04438): human CRK, CRKL
mitogen-activated protein kinase 8/9/10 (c-Jun N-terminal kinase) (JNK, K04440) [EC 2.7.11.24]: human MAPK8, MAPK9, MAPK10
p38 MAP kinase (P38, K04441) [EC 2.7.11.24]: human MAPK14, MAPK11, MAPK13, MAPK12; budding yeast HOG1
mitogen-activated protein kinase-activated protein kinase 2 (MAPKAPK2, K04443) [EC 2.7.11.1]: human MAPKAPK2
ribosomal protein S6 kinase alpha-5 (RPS6KA5, MSK1, K04445) [EC 2.7.11.1]: human RPS6KA5
transcription factor AP-1 (JUN, K04448): human JUN
tumor protein p53 (TP53, P53, K04451): human TP53
RAC serine/threonine-protein kinase (AKT, K04456) [EC 2.7.11.1]: human AKT3, AKT1, AKT2
mitogen-activated protein kinase kinase 5 (MAP2K5, MEK5, K04463) [EC 2.7.12.2]: human MAP2K5
mitogen-activated protein kinase 7 (MAPK7, K04464) [EC 2.7.11.24]: human MAPK7; budding yeast SLT2
presenilin 1 (PSEN1, PS1, K04505) [EC 3.4.23.-]: human PSEN1
Ras homolog gene family, member A (RHOA, K04513): human RHOA; budding yeast RHO1
calcium/calmodulin-dependent protein kinase (CaM kinase) II (CAMK2, K04515) [EC 2.7.11.17]: human CAMK2A, CAMK2B, CAMK2D, CAMK2G
presenilin 2 (PSEN2, PS2, K04522) [EC 3.4.23.-]: human PSEN2
interleukin-1 receptor-associated kinase 1 (IRAK1, K04730) [EC 2.7.11.1]: human IRAK1
interleukin-1 receptor-associated kinase 2 (IRAK2, K04731) [EC 2.7.11.1]: human IRAK2
interleukin-1 receptor-associated kinase 3 (IRAK3, K04732) [EC 2.7.11.1]: human IRAK3
interleukin-1 receptor-associated kinase 4 (IRAK4, K04733) [EC 2.7.11.1]: human IRAK4
NF-kappa-B inhibitor alpha (NFKBIA, K04734): human NFKBIA
transcription factor p65 (RELA, K04735): human RELA
neurotrophic tyrosine kinase, receptor type 3 (NTRK3, TRKC, K05101) [EC 2.7.10.1]: human NTRK3
phosphatidylinositol phospholipase C, gamma-2 (PLCG2, K05859) [EC 3.1.4.11]: human PLCG2
calcium/calmodulin-dependent protein kinase IV (CAMK4, K05869) [EC 2.7.11.17]: human CAMK4
NF-kappa-B inhibitor epsilon (NFKBIE, K05872): human NFKBIE
novel protein kinase C delta type (PRKCD, K06068) [EC 2.7.11.13]: human PRKCD, PRKCE, PRKCH, PRKCQ
3-phosphoinositide dependent protein kinase-1 (PDPK1, K06276) [EC 2.7.11.1]: human PDPK1; budding yeast PKH3, PKH1, PKH2
Rap guanine nucleotide exchange factor 1 (RAPGEF1, GRF2, K06277): human RAPGEF1
SHC-transforming protein 1 (SHC1, K06279): human SHC2, SHC4, SHC3, SHC1
abelson tyrosine-protein kinase 1 (ABL1, K06619) [EC 2.7.10.2]: human ABL1
14-3-3 protein epsilon (YWHAE, K06630): human YWHAE; budding yeast BMH2, BMH1
SH2B adapter protein 2 (SH2B, APS, K07193): human SH2B2
inhibitor of nuclear factor kappa-B kinase subunit beta (IKBKB, IKKB, K07209) [EC 2.7.11.10]: human IKBKB
tyrosine-protein phosphatase non-receptor type 11 (PTPN11, SHP2, K07293) [EC 3.1.3.48]: human PTPN11
GTPase KRas (KRAS, KRAS2, K07827): human KRAS; budding yeast RAS2, RAS1
GTPase NRas (NRAS, K07828): human NRAS
Ras-related protein Rap-1B (RAP1B, K07836): human RAP1B; budding yeast RSR1
receptor-interacting serine/threonine-protein kinase 2 (RIPK2, K08846) [EC 2.7.11.1]: human RIPK2
megakaryocyte-associated tyrosine kinase (MATK, K08888) [EC 2.7.10.2]: human MATK
forkhead box protein O3 (FOXO3, K09408): human FOXO3
GRB2-associated-binding protein 1 (GAB1, K09593): human GAB1
tumor protein p73 (TP73, K10148): human TP73
sortilin (SORT1, K12388): human SORT1
neurotrophin 4 (NTF4, K12457): human NTF4
zinc finger protein 274 (ZNF274, K12458): human ZNF274
SH2B adaptor protein 1/3 (SH2B1_3, K12459): human SH2B3, SH2B1
ankyrin repeat-rich membrane spanning protein (KIDINS220, ARMS, K12460): human KIDINS220
fibroblast growth factor receptor substrate 2 (FRS2, K12461): human FRS2
Rho GDP-dissociation inhibitor (ARHGDI, RHOGDI, K12462): human ARHGDIA, ARHGDIB, ARHGDIG; budding yeast RDI1
PR domain zinc finger protein 4 (PRDM4, K12463) [EC 2.1.1.-]: human PRDM4
melanoma-associated antigen D1 (MAGED1, NRAGE, K12464): human MAGED1
protein BEX3 (BEX3, NADE, K12465): human BEX3
insulin receptor substrate 1 (IRS1, K16172): human IRS1
SHC-transforming protein 2 (SHC2, K17447): human SHC2
SHC-transforming protein 3 (SHC3, K17448): human SHC3
SHC-transforming protein 4 (SHC4, K17449): human SHC4

## Compounds
Calcium cation (C00076)
Diacylglycerol (C00165)
N-Acylsphingosine (C00195)
D-myo-Inositol 1,4,5-trisphosphate (C01245)
Phosphatidylinositol-3,4,5-trisphosphate (C05981)

## Related pathways
MAPK signaling pathway (map04010)
Ubiquitin mediated proteolysis (map04120)
Apoptosis (map04210)
Long-term potentiation (map04720)
Regulation of actin cytoskeleton (map04810)

## References
Huang EJ and Reichardt LF. Trk receptors: roles in neuronal signal transduction. Annu Rev Biochem 72:609-42 (2003) doi:10.1146/annurev.biochem.72.121801.161629
Patapoutian A and Reichardt LF. Trk receptors: mediators of neurotrophin action. Curr Opin Neurobiol 11:272-80 (2001) doi:10.1016/S0959-4388(00)00208-7
Arevalo JC and Wu SH. Neurotrophin signaling: many exciting surprises! Cell Mol Life Sci 63:1523-37 (2006) doi:10.1007/s00018-006-6010-1
Teng KK and Hempstead BL. Neurotrophins and their receptors: signaling trios in complex biological systems. Cell Mol Life Sci 61:35-48 (2004) doi:10.1007/s00018-003-3099-3
Miller FD and Kaplan DR. Neurotrophin signalling pathways regulating neuronal apoptosis. Cell Mol Life Sci 58:1045-53 (2001) doi:10.1007/PL00000919
Kaplan DR and Miller FD. Neurotrophin signal transduction in the nervous system. Curr Opin Neurobiol 10:381-91 (2000) doi:10.1016/S0959-4388(00)00092-1
Reichardt LF. Neurotrophin-regulated signalling pathways. Philos Trans R Soc Lond B Biol Sci 361:1545-64 (2006) doi:10.1098/rstb.2006.1894
Zampieri N and Chao MV. Mechanisms of neurotrophin receptor signalling. Biochem Soc Trans 34:607-11 (2006) doi:10.1042/BST0340607
Rose CR et al. From modulator to mediator: rapid effects of BDNF on ion channels. Bioessays 26:1185-94 (2004) doi:10.1002/bies.20118
Yano H and Chao MV. Neurotrophin receptor structure and interactions. Pharm Acta Helv 74:253-60 (2000) doi:10.1016/s0031-6865(99)00036-9
Mukai J et al. NADE, a p75NTR-associated cell death executor, is involved in signal transduction mediated by the common neurotrophin receptor p75NTR. J Biol Chem 275:17566-70 (2000) doi:10.1074/jbc.C000140200
Salehi AH et al. NRAGE, a novel MAGE protein, interacts with the p75 neurotrophin receptor and facilitates nerve growth factor-dependent apoptosis. Neuron 27:279-88 (2000) doi:10.1016/S0896-6273(00)00036-2
PubMed ids linked to this entry: 10764727, 10812966, 10851172, 10985348, 11399424, 11529497, 12676795, 14704852, 15499580, 16699811, 16856873, 16939974
